Candidate Homo sapiens genes, from OCR of the figure and alias matching: IKBKB, RPS6KB1, EIF4EBP2, PARVB, TAX1BP3, EIF4EBP1, RICTOR, YWHAB, AKT1S1, PARVA, MLST8, EIF4E, AKTIP, FASLG, EIF4B, ILK, RHEB, MTOR, TSC2, TSC1

Caption: The networks of the PI3K-AKT signaling pathway related genes, representing the level of regulation of PI3K-AKT signaling pathway related genes compared with the blank control group in haemocytes, at various times when the HdAKT was inhibited by dsRNA. (A) after 4 h, (B) after 12 h, (C) after 24 h. Red, green and white colors indicate up-regulation, down-regulation and unaltered expression, respectively. The genes not subject to research are marked in gray.
Paper: Immunity-related genes and signaling pathways under hypoxic stresses in Haliotis diversicolor: a transcriptome analysis. Yulong Sun, et al. Sci Rep. 2019;9:19741. PMC6930256, F6
Pathway figure: The networks of the PI3K-AKT signaling pathway related genes, representing the level of regulation of PI3K-AKT signaling pathway related genes compared with the blank control group in haemocytes, at various times when the HdAKT was inhibited by dsRNA
